Automatic matches of the figure's words to Homo sapiens gene names (unchecked): MIR221, PTEN, MYC, EZH2

Caption: Multiple targets of lung cancer related key miRNAs are evidenced, as well as the variety of downstream effects. Members of the Let-7 and miR17-92 families are involved in disruption of cell cycle and apoptotic processes in lung cancer. The let-7 cluster negatively regulates multiple oncogenes, including Ras and Myc. Myc is thought to negatively regulate let-7 members by binding directly to their promoters (grey dotted line). Over-expression of miR-17-92 family and miR-101 contribute to cell survival by reducing apoptosis. On the other hand, miRNAs are involved in lung cancer progression (mainly through induction of angiogenesis and activation of invasiveness). This is the case of miR-221 and miR-222 that target PTEN and TIMP3 tumor suppressors and enhance cellular migration through activation of the Akt pathway and metallopeptidases; and miR- 210, which is involved in angiogenesis by targeting EFNA3 and the HOX family of transcription factors. The miR-200 cluster restricts metastasis and EMT by targeting E-cadherin transcriptional regulators such as ZEB proteins.
Paper: MicroRNAs As Biomarkers For Clinical Features Of Lung Cancer. Roland Hubaux, et al. Metabolomics (Los Angel). ;2(3):1000108. PMC4159950, Figure 2
Pathway figure: MicroRNAs As Biomarkers For Clinical Features Of Lung Cancer
